Organism: Homo sapiens
Cofactors: 3 Magnesium
EC: 3.6.1.52; 3.6.1.-

Function
Cleaves a beta-phosphate from the diphosphate groups in PP-InsP5 (diphosphoinositol pentakisphosphate) and [PP]2-InsP4 (bisdiphosphoinositol tetrakisphosphate), suggesting that it may play a role in signal transduction. InsP6 (inositol hexakisphophate) is not a substrate. Acts as a negative regulator of the ERK1/2 pathway. Also able to catalyze the hydrolysis of dinucleoside oligophosphates, with Ap6A and Ap5A being the preferred substrates. The major reaction products are ADP and p4a from Ap6A and ADP and ATP from Ap5A. Also able to hydrolyze 5-phosphoribose 1-diphosphate.

Reactions catalysed
Bisdiphosphoinositol tetrakisphosphate + Water => 5-Diphosphoinositol pentakisphosphate + Phosphate
5-Diphosphoinositol pentakisphosphate + Water => Myo-inositol hexakisphosphate + Phosphate

Enzyme or complex: Diphosphoinositol polyphosphate phosphohydrolase 1 (NUDT3, UniProt O95989)